Organism: Mus musculus

Receptors in cell-cell communication lists:
- Pdpn (Podoplanin): listed by ConnectomeDB2025, LIANA mouse consensus; inferred from the human pair; PMID 17616532, 25458834
- Klrb1a (Killer cell lectin-like receptor subfamily B member 1A): listed by LIANA mouse consensus
- Klrb1b (Killer cell lectin-like receptor subfamily B member 1B allele A): listed by LIANA mouse consensus
- Klrb1c (Killer cell lectin-like receptor subfamily B member 1C): listed by LIANA mouse consensus

Ligand: Clec1b
Protein name: C-type lectin domain family 1 member B